Arg2: innate immunity interactions
Curated in InnateDB. Organism: Mus musculus.

- Arg2 interacts with Foxp1 (physical association; Arg2 dna). chromatin immunoprecipitation assay, epithelial cell, lung, PMID 22675208
- Arg2 interacts with Foxp4 (physical association; Arg2 dna). chromatin immunoprecipitation assay, epithelial cell, lung, PMID 22675208